Protein expression profile changes of lung tissue in patients with pulmonary hypertension
Protein expression profile changes of lung tissue in patients with pulmonary hypertension. Min Wu, et al. PeerJ. 2020;8:e8153. PMC6996500, Figure 8

Upregulated proteins are highlighted in red boxes.

Automatic matches of the figure's words to Homo sapiens gene names (unchecked): DMD, PLN, MYL3, MYL2, MYH6
